Accessory Toxins of Vibrio Pathogens and Their Role in Epithelial Disruption During Infection
Accessory Toxins of Vibrio Pathogens and Their Role in Epithelial Disruption During Infection. Diliana Pérez-Reytor, et al. Front Microbiol. 2018;9:2248. PMC6158335, F2

V. cholerae infection. Mechanism of action of V. cholerae toxins. The Cholera Toxin (CT) binds to the receptor (Ganglioside GM1) and enhances adenylate cyclase (Ac) activity, increasing cAMP. Elevated intracellular concentrations of cAMP activate the cystic fibrosis transmembrane conductance regulator (CFTR), resulting in secretion of chloride ions into the lumen. Zonula occludens toxin (Zot) affects the structure of the TJs increasing the permeability. Accesory cholera enterotoxin (ACE) stimulates Ca2+-dependent Cl-/HCO3- secretion in intestinal cells. Heat stable enterotoxin (Sta) leads to the increase of cGMP inhibiting the regulatory mechanism of Na+/Cl-. The Repeats in toxin (RTX) leads to the depolymerization of stress fibers. Cholix Toxin (ChT) inhibits protein synthesis. Finally, although Hemagglutinin (HA)/protease (HA/P) is not a toxin, it produces the cleavage of occludin into two distinct fragments, affecting the paracellular pathway of intestinal epithelial cells in culture. The accessory toxins Zot, Ace and RTX are also found in the genome of other Vibrio species.

Automatic matches of the figure's words to Homo sapiens gene names (unchecked): ACE, HP, CFTR
Automatic matches of the figure's words to Mus musculus gene names (unchecked): Ace, Sta, Hp, H20, Cftr, ac
